Inositol phosphate metabolism (ec00562)

Organism: Escherichia coli K-12 MG1655
Source: ECMDB

Proteins
Inositol-1-monophosphatase (suhB, b2533, P0ADG4); Periplasmic AppA protein (appA, b0980, P07102); Triosephosphate isomerase (tpiA, b3919, P0A858)

Metabolites
1-Myo-inositol 1,2,3,4,5-pentakisphosphate; Acetyl-CoA; D-Glucuronic acid; D-Glyceraldehyde 3-phosphate; D-Myo-inositol (1)-monophosphate; D-Myo-inositol 4-phosphate; Dihydroxyacetone phosphate; Inositol; Inositol 1,2,3,5,6-pentakisphosphate; Malonic semialdehyde; Myo-inositol 1-phosphate; Myo-inositol hexakisphosphate; Myoinositol; Orthophosphoric monoester; Phosphate; Water

Reactions of these enzymes among the pathway's metabolites
1. D-Glyceraldehyde 3-phosphate <=> Dihydroxyacetone phosphate; enzyme: Triosephosphate isomerase (tpiA)